HIV Transcription Initiation

Organism: Homo sapiens
Source: Reactome R-HSA-167161; GO: transcription initiation at RNA polymerase II promoter (GO:0006367)

Formation of the open complex exposes the template strand to the catalytic center of the RNA polymerase II enzyme. This facilitates formation of the first phosphodiester bond, which marks transcription initiation. As a result of this, the TFIIB basal transcription factor dissociates from the initiation complex.
The open transcription initiation complex is unstable and can revert to the closed state. Initiation at this stage requires continued (d)ATP-hydrolysis by TFIIH. Dinucleotide transcripts are not stably associated with the transcription complex. Upon dissociation they form abortive products. The transcription complex is also sensitive to inhibition by small oligo-nucleotides.
Dinucleotides complementary to position -1 and +1 in the template can also direct first phosphodiester bond formation. This reaction is independent on the basal transcription factors TFIIE and TFIIH and does not involve open complex formation. This reaction is sensitive to inhibition by single-stranded oligonucleotides.

Parent pathway: Transcription of the HIV genome

Steps in order:

Reaction 1: NTP binds active site of RNA Polymerase II in HIV-1 open pre-initiation complex
Reaction: 2 NTP(4-) + HIV-1 open pre-initiation complex -> HIV-1 initiation complex
Compartment: nucleoplasm
At the beginning of this reaction, 1 molecule of 'HIV-1 open pre-initiation complex', and 2 molecules of 'NTP' are present. At the end of this reaction, 1 molecule of 'HIV-1 initiation complex' is present.
This reaction takes place in the 'nucleus'.
Where:
  NTP(4-) = nucleoside 5'-triphoshate(4-)
  HIV-1 open pre-initiation complex = complex of TFIIA, TFIIH, HIV-1 template DNA opened from -10 to +2, with first nucleotide base-paired at 5'-end, GTF2B, TFIIE, TFIID, RNA Polymerase II (unphosphorylated):TFIIF complex
  TFIIA = complex of GTF2A1(1-274), GTF2A1(275-376), GTF2A2
  TFIIH = complex of GTF2H2, GTF2H5, ERCC2, ERCC3, GTF2H4, CAK, GTF2H1, GTF2H3
  CAK = complex of CDK7, MNAT1, CCNH
  TFIIE = complex of GTF2E2, GTF2E1
  TFIID = complex of TAF3, TAF12, TAF11, TAF9, TAF2, TAF4, TAF9B, TAF1,TAF1L, TAF5, TBP, TAF4B, TAF13, TAF7,TAF7L, TAF6, TAF15, TAF10, TAF8
  TAF1,TAF1L = any of TAF1, TAF1L
  TAF7,TAF7L = any of TAF7, TAF7L
  RNA Polymerase II (unphosphorylated):TFIIF complex = complex of TFIIF, RNA Polymerase II holoenzyme complex (unphosphorylated)
  TFIIF = complex of GTF2F2, GTF2F1
  RNA Polymerase II holoenzyme complex (unphosphorylated) = complex of POLR2J, POLR2G, POLR2H, POLR2E, POLR2L, POLR2B, POLR2K, POLR2I, POLR2D, POLR2A, POLR2C, POLR2F
  HIV-1 initiation complex = complex of TFIIA, HIV-1 template DNA opened from -10 to +2, with first nucleotide base-paired at 5'-end, GTF2B, TFIIE, RNA Polymearse II:NTP:TFIIF complex, TFIID
  RNA Polymearse II:NTP:TFIIF complex = complex of NTP(4-), TFIIH, RNA Polymerase II (unphosphorylated):TFIIF complex
References, PMID: 9405375
Follows, from another pathway: HIV Promoter Opening: First Transition (in Transcription of the HIV genome)
Leads to: step 2

Reaction 2: Nucleophillic attack by 3'-hydroxyl oxygen of nascent HIV-1 transcript on the Alpha phosphate of NTP
Reaction: HIV-1 initiation complex -> HIV-1 initiation complex with phosphodiester-PPi intermediate
Compartment: nucleoplasm
At the beginning of this reaction, 1 molecule of 'HIV-1 initiation complex' is present. At the end of this reaction, 1 molecule of 'HIV-1 initiation complex with phosphodiester-PPi intermediate' is present.
This reaction takes place in the 'nucleus'.
Where:
  HIV-1 initiation complex with phosphodiester-PPi intermediate = complex of TFIIA, TFIIH, HIV-1 template DNA hybrid with phosphodiester-PPi intermediate, GTF2B, TFIIE, TFIID, RNA Polymerase II (unphosphorylated):TFIIF complex
References, PMID: 9405375
Leads to: step 3

Reaction 3: Newly formed phosphodiester bond stabilized and PPi released
Reaction: HIV-1 initiation complex with phosphodiester-PPi intermediate -> PPi + HIV-1 transcription complex
Compartment: nucleoplasm
At the beginning of this reaction, 1 molecule of 'HIV-1 initiation complex with phosphodiester-PPi intermediate' is present. At the end of this reaction, 1 molecule of 'HIV-1 transcription complex', and 1 molecule of 'pyrophosphate' are present.
This reaction takes place in the 'nucleus'.
Where:
  HIV-1 transcription complex = complex of TFIIA, TFIIH, HIV-1 template DNA with first transcript dinucleotide, opened to +8 position, GTF2B, TFIIE, RNA Polymerase II (unphosphorylated):TFIIF complex, TFIID
References, PMID: 9405375
Leads to: step 4
Leads on, in another pathway, to: Unwinding of DNA for the nascent HIV-1 transcript (in RNA Polymerase II HIV Promoter Escape)

Reaction 4: Abortive HIV-1 initiation after formation of the first phosphodiester bond
Reaction: HIV-1 transcription complex -> TFIIA + TFIIH + HIV-1 template DNA with first transcript dinucleotide, opened to +8 position + GTF2B + TFIIE + RNA Polymerase II (unphosphorylated):TFIIF complex + TFIID
Compartment: nucleoplasm
At the beginning of this reaction, 1 molecule of 'HIV-1 transcription complex' is present. At the end of this reaction, 1 molecule of 'TFIIA', 1 molecule of 'TFIIH', 1 molecule of 'TFIIE', 1 molecule of 'TFIID', 1 molecule of 'TFIIB', 1 molecule of 'RNA Polymerase II (unphosphorylated):TFIIF complex', and 1 molecule of 'HIV-1 template DNA with first transcript dinucleotide, opened to +8 position' are present.
This reaction takes place in the 'nucleus'.
References, PMID: 1939271

Genes (48): CCNH, CDK7, ERCC2, ERCC3, GTF2A1, GTF2A2, GTF2B, GTF2E1, GTF2E2, GTF2F1, GTF2F2, GTF2H1, GTF2H2, GTF2H3, GTF2H4, GTF2H5, MNAT1, POLR2A, POLR2B, POLR2C, POLR2D, POLR2E, POLR2F, POLR2G, POLR2H, POLR2I, POLR2J, POLR2K, POLR2L, TAF1, TAF10, TAF11, TAF12, TAF13, TAF15, TAF1L, TAF2, TAF3, TAF4, TAF4B, TAF5, TAF6, TAF7, TAF7L, TAF8, TAF9, TAF9B, TBP